YdcR regulon
Burkholderia pseudomallei K96243, RegPrecise 3

Regulator family: GntR/MocR
Regulator locus tag: BPSL1321
Regulog: YdcR - Burkholderia
Regulator type: Transcription factor
Size: 3 genes in 2 operons
Method: comparative genomics reconstruction; positions are relative to the first gene's start codon

Regulated operons:
- cysI-COG3749. Site: ATCTGCTGCGCAAAA-(9)-ATCTGCTGCTTGTTG at -145 (score 9.4). Genes: cysI (BPSL1319): Sulfite reductase [NADPH] hemoprotein beta-component (EC 1.8.1.2); COG3749 (BPSL1318): Oxidoreductase probably involved in sulfite reduction.
- PF11174. Site: ATCTGCTGCGCGAAA-(9)-AACTGCTGCTTTCCT at -112 (score 8.7). Genes: PF11174 (BPSL1320): Protein of unknown function DUF2970.
